Signaling pathways involved in YPP regulation
Four-way regulation of mosquito yolk protein precursor genes by juvenile hormone-, ecdysone-, nutrient-, and insulin-like peptide signaling pathways. Immo A. Hansen, et al. Front Physiol. 2014;5:103. PMC3960487, F2

Signaling pathways involved in YPP regulation. (A) Juvenile hormone signaling pathway. JH, juvenile hormone; Met, methoprene tolerant. (B) Ecdysone signaling pathway. 20E, 20 hydroxyecdysone; EcR, ecdysone receptor; USP, ultraspiracle. (C) Nutrient signaling pathway. 4E-BP, 4E-binding protein; TSC, tuberous sclerosis complex; RHEB, RAS homologue enriched in brain; S6K, S6 kinase; TOR, target of rapamycin. (D) Insulin-like peptide signaling pathway. AKT, protein kinase B; FOXO, forkhead box protein O; ILP, insulin-like peptide; IRS, insulin receptor substrate; PI3K, phosphati dylinositide 3-kinase; PIP2, phosphatidylinositol 4,5-bisphosphate; PIP3, phosphatidylinositol (3,4,5)-triphosphate; PTEN, phosphatidylinositol-3,4,5-trisphosphate 3-phosphatase. (E) Schematic of the vg-A promoter with transcription factor binding sites.

Candidate Homo sapiens genes, from OCR of the figure and alias matching: TSC1, TSC2, RHEB, RICTOR, PTEN
